D-ribose degradation in Bacillus cereus (strain ATCC 14579 / DSM 31 / CCUG 7414 / JCM 2152 / NBRC 15305 / NCIMB 9373 / NCTC 2599 / NRRL B-3711)

Class: Carbohydrate metabolism

Sub-pathway: D-ribose 5-phosphate from beta-D-ribopyranose
Step 1 of 2: D-ribose pyranase, gene rbsD (BC_0661), UniProt Q81HW9, EC 5.4.99.62
  beta-D-ribopyranose = beta-D-ribofuranose [RHEA:25432]
  Location: Cytoplasm
  Function: Catalyzes the interconversion of beta-pyran and beta-furan forms of D-ribose.
  Evidence for the pathway: by sequence model
